# TAF11
Organism: Homo sapiens

Complexes listed under this subunit:
- TAF13, TAF11 [PDB; PDB:1bh9, PDB:1bh8]